LPS lipid A biosynthesis in Pseudomonas fluorescens (strain Pf0-1)

Class: Bacterial outer membrane biogenesis

Member: Bifunctional protein GlmU, gene glmU (Pfl01_5728), UniProt Q3K443, EC 2.7.7.23, 2.3.1.157
  alpha-D-glucosamine 1-phosphate + acetyl-CoA = N-acetyl-alpha-D-glucosamine 1-phosphate + CoA + H(+) [RHEA:13725]
  N-acetyl-alpha-D-glucosamine 1-phosphate + UTP + H(+) = UDP-N-acetyl-alpha-D-glucosamine + diphosphate [RHEA:13509]
  Cofactors: Mg(2+)
  Location: Cytoplasm
  Evidence for the pathway: by sequence model
Member: Lipid-A-disaccharide synthase, gene lpxB (Pfl01_1114), UniProt Q3KH99, EC 2.4.1.182
  a lipid X + a UDP-2-N,3-O-bis[(3R)-3-hydroxyacyl]-alpha-D-glucosamine = a lipid A disaccharide + UDP + H(+) [RHEA:67828]
  Function: Condensation of UDP-2,3-diacylglucosamine and 2,3-diacylglucosamine-1-phosphate to form lipid A disaccharide, a precursor of lipid A, a phosphorylated glycolipid that anchors the lipopolysaccharide to the outer membrane of the cell.
  Evidence for the pathway: by sequence model
Member: UDP-3-O-acylglucosamine N-acyltransferase, gene lpxD (Pfl01_1111), UniProt Q3KHA2, EC 2.3.1.191
  a UDP-3-O-[(3R)-3-hydroxyacyl]-alpha-D-glucosamine + a (3R)-hydroxyacyl-[ACP] = a UDP-2-N,3-O-bis[(3R)-3-hydroxyacyl]-alpha-D-glucosamine + holo-[ACP] + H(+) [RHEA:53836]
  Function: Catalyzes the N-acylation of UDP-3-O-acylglucosamine using 3-hydroxyacyl-ACP as the acyl donor. Is involved in the biosynthesis of lipid A, a phosphorylated glycolipid that anchors the lipopolysaccharide to the outer membrane of the cell.
  Evidence for the pathway: by sequence model
